Pathway: glycine biosynthesis
Organism: Nitratidesulfovibrio vulgaris (strain ATCC 29579 / DSM 644 / CCUG 34227 / NCIMB 8303 / VKM B-1760 / Hildenborough) (Desulfovibrio vulgaris)

Class: Amino-acid biosynthesis

Sub-pathway: glycine from L-serine
Step 1 of 1: Serine hydroxymethyltransferase, gene glyA (DVU_1203), UniProt Q72CT0, EC 2.1.2.1
  (6R)-5,10-methylene-5,6,7,8-tetrahydrofolate + glycine + H2O = (6S)-5,6,7,8-tetrahydrofolate + L-serine [RHEA:15481]
  Cofactors: pyridoxal 5'-phosphate
  Location: Cytoplasm
  Function: Catalyzes the reversible interconversion of serine and glycine with tetrahydrofolate (THF) serving as the one-carbon carrier. This reaction serves as the major source of one-carbon groups required for the biosynthesis of purines, thymidylate, methionine, and other important biomolecules. Also exhibits THF-independent aldolase activity toward beta-hydroxyamino acids, producing glycine and aldehydes, via a retro-aldol mechanism.
  Evidence for the pathway: by sequence model
